Organism: Dickeya chrysanthemi (Pectobacterium chrysanthemi) (Erwinia chrysanthemi)

Member: 1,4-alpha-glucan branching enzyme GlgB, gene glgB, UniProt Q8GQC5, EC 2.4.1.18
  Transfers a segment of a (1->4)-alpha-D-glucan chain to a primary hydroxy group in a similar glucan chain.

Pathway: glycogen biosynthesis (glycan biosynthesis) in Dickeya chrysanthemi (Pectobacterium chrysanthemi) (Erwinia chrysanthemi).
